CENPX
Organism: Homo sapiens
Identifier: A8MT69
Protein name: Centromere protein X

Regulation collected from pathway and interaction resources:
- FANCM (Fanconi anemia group M protein) activates CENPX [HINT, SPIKE; PMID 20347428, 22510687]
- MYC (Myc proto-oncogene protein) activates CENPX [SPIKE; PMID 17093053]
- FOS (Protein c-Fos) regulates transcription of CENPX [PAZAR; PMID 20139302]
- VHL (von Hippel-Lindau disease tumor suppressor) induces transcription of CENPX [TRRUST; PMID 11278694]
- Binding partners, no direction known: CENPS [HINT, IntAct, Lit-BM-17; PMID 20347428, 20347429, 22304917, 22510687, 23886707, 24390579, 24522885, 24699063, 33961781, 35420891, 36085283]

Intercellular roles and location: intracellular